Fe (cpd00021) in ModelSEED biochemistry

formula Fe, charge 0, mass 56.0; SMILES [Fe]; InChIKey XEEYBQQBJWHFJM-UHFFFAOYSA-N

Synonyms: Iron

KEGG C00023

Formed in:
- Transferrin[Fe(II)]2 <=> Fe + Apotransferrin (rxn06599)
- Transferrin[Fe(III)]2 <=> Fe + Apoferritin (rxn06605)
- Fe [outside] <=> Fe [inside] (rxn12420)
- Fe [outside] + H+ [third compartment] <=> Fe [inside] + H+ [inside] (rxn12421)
- H2O [inside] + ATP [inside] + Fe [outside] => ADP [inside] + Phosphate [inside] + Fe [inside] + H+ [inside] (rxn13831)
Consumed in:
- Fe + Protoporphyrin => Heme + 2 H+ (rxn12218)
- Fe + Sirohydrochlorin <=> 2 H+ + Siroheme (rxn12221)